NA 1986 (cpd03563) in ModelSEED biochemistry

formula C3H4O, charge 0, mass 56.0; SMILES C#CCO; InChIKey TVDSBUOJIPERQY-UHFFFAOYSA-N

Synonyms: 1-Hydroxy-2-propyne; 1-Propyn-3-ol; 1-Propyn-3-yl alcohol; 2-Propyn-1-ol; 2-Propynol; 2-Propynyl alcohol; 3-Hydroxy-1-propyne; 3-Propynol

KEGG C05986; ChEBI 28905

Formed in:
- PQQH2 + 2-Propyn-1-al <=> Pyrroloquinoline-quinone + NA 1986 (rxn03431, EC 1.1.2.8)
Consumed in:
- 2 Cytochrome c3+ + NA 1986 <=> 2 Cytochrome c2+ + 2-Propyn-1-al (rxn39479)